Participants:
- a neolactoside IV(2)-alpha-Fuc-nLc4Cer(d18:0) [α-L-fucosyl-(1→2)-β-D-galactosyl-(1→4)-N-acetyl-β-D-glucosaminyl-(1→3)-β-D-galactosyl-(1→4)-β-D-glucosyl-(1↔1')-N-acylsphinganine]: CHEBI:91119; formula C51H91N2O27R, charge 0; SMILES *C(=O)N[C@@H](CO[C@@H]1O[C@H](CO)[C@@H](O[C@@H]2O[C@H](CO)[C@H](O)[C@H](O[C@@H]3O[C@H](CO)[C@@H](O[C@@H]4O[C@H](CO)[C@H](O)[C@H](O)[C@H]4O[C@@H]4O[C@@H](C)[C@@H](O)[C@@H](O)[C@@H]4O)[C@H](O)[C@H]3NC(C)=O)[C@H]2O)[C@H](O)[C@H]1O)[C@H](O)CCCCCCCCCCCCCCC
- H2O [water]: CHEBI:15377; formula H2O, charge 0; SMILES O
- a neolactoside nLc4Cer(d18:0) [β-D-galactosyl-(1→4)-N-acetyl-β-D-glucosaminyl-(1→3)-β-D-galactosyl-(1→4)-β-D-glucosyl-(1↔1')-N-acylsphinganine]: CHEBI:91121; formula C45H81N2O23R, charge 0; SMILES [1*]C(=O)N[C@@H](CO[C@@H]1O[C@H](CO)[C@@H](O[C@@H]2O[C@H](CO)[C@H](O)[C@H](O[C@@H]3O[C@H](CO)[C@@H](O[C@@H]4O[C@H](CO)[C@H](O)[C@H](O)[C@H]4O)[C@H](O)[C@H]3NC(C)=O)[C@H]2O)[C@H](O)[C@H]1O)[C@H](O)CCCCCCCCCCCCCCC
- L-fucose [L-fucopyranose]: CHEBI:2181; formula C6H12O5, charge 0; SMILES C[C@@H]1OC(O)[C@@H](O)[C@H](O)[C@@H]1O
Reaction SMILES (left to right): *C(=O)N[C@@H](CO[C@@H]1O[C@H](CO)[C@@H](O[C@@H]2O[C@H](CO)[C@H](O)[C@H](O[C@@H]3O[C@H](CO)[C@@H](O[C@@H]4O[C@H](CO)[C@H](O)[C@H](O)[C@H]4O[C@@H]4O[C@@H](C)[C@@H](O)[C@@H](O)[C@@H]4O)[C@H](O)[C@H]3NC(C)=O)[C@H]2O)[C@H](O)[C@H]1O)[C@H](O)CCCCCCCCCCCCCCC.[H]O[H]>>[1*]C(=O)N[C@@H](CO[C@@H]1O[C@H](CO)[C@@H](O[C@@H]2O[C@H](CO)[C@H](O)[C@H](O[C@@H]3O[C@H](CO)[C@@H](O[C@@H]4O[C@H](CO)[C@H](O)[C@H](O)[C@H]4O)[C@H](O)[C@H]3NC(C)=O)[C@H]2O)[C@H](O)[C@H]1O)[C@H](O)CCCCCCCCCCCCCCC.C[C@@H]1OC(O)[C@@H](O)[C@H](O)[C@@H]1O
Status: approved, chemically balanced.

Enzymes curated in Swiss-Prot (6 proteins, 6 organisms):
- Homo sapiens (Human): FUCA1, Tissue alpha-L-fucosidase (P04066; physiological direction left-to-right; experimental; PMID:9741689)
- Bos taurus (Bovine): FUCA1, Tissue alpha-L-fucosidase (Q2KIM0; physiological direction left-to-right; by similarity)
- Canis lupus familiaris (Dog) (Canis familiaris): FUCA1, Tissue alpha-L-fucosidase (P48300; physiological direction left-to-right; by similarity)
- Macaca fascicularis (Crab-eating macaque) (Cynomolgus monkey): FUCA1, Tissue alpha-L-fucosidase (Q60HF8; physiological direction left-to-right; by similarity)
- Mus musculus (Mouse): Fuca1, Tissue alpha-L-fucosidase (Q99LJ1; physiological direction left-to-right; by similarity)
- Rattus norvegicus (Rat): Fuca1, Tissue alpha-L-fucosidase (P17164; physiological direction left-to-right; by similarity)

Literature: PMID:9741689

These participants make up RHEA:49308: a neolactoside IV(2)-alpha-Fuc-nLc4Cer(d18:0) + H2O = a neolactoside nLc4Cer(d18:0) + L-fucose
